Ortholog: CRISPR-associated endonuclease Cas3-HD
KEGG ortholog K07475
Symbol: cas3
EC: 3.1.-.-

[Functional classification]
  KEGG Orthology (KO) > Brite Hierarchies > Protein families: signaling and cellular processes > Prokaryotic defense system
  Prokaryotic defense system > CRISPR-Cas system > Type I CRISPR-Cas system > Type I signiture cas proteins

[Cross-references]
  COG: COG2254

[References]
  Beloglazova N et al. Structure and activity of the Cas3 HD nuclease MJ0384, an effector enzyme of the CRISPR interference. EMBO J 30:4616-27 (2011) doi:10.1038/emboj.2011.377
